Organism: Homo sapiens
Category: Drug Action

Compounds and other labels in the diagram
Oxymorphone

Pathway: Oxymorphone Drug Metabolism Action Pathway (PW145279)